Reaction: Heptaprenylglyceryl phosphate + H2O <=> Heptaprenylglycerol + Orthophosphate
KEGG reaction R12700

[Equation]
Heptaprenylglyceryl phosphate + H2O <=> Heptaprenylglycerol + Orthophosphate

[Compounds]
  H2O (C00001, H2O)
  Orthophosphate (C00009, H3PO4)
  Heptaprenylglyceryl phosphate (C22340, C38H65O6P)
  Heptaprenylglycerol (C22341, C38H64O3)

[Substrate-product pairs]
  Heptaprenylglyceryl phosphate / Heptaprenylglycerol (RC00017)

[Pathways]
  Glycerophospholipid metabolism (map00564)
  Biosynthesis of secondary metabolites (map01110)

[Comment]
  unspecific phosphatase
